SUPV3L1: pathway-derived functional interactions
Reactome functional interaction network. Organism: Homo sapiens.

SUPV3L1 is acted on by [expression control] MYC.
SUPV3L1 is functionally linked, without direction, to [same complex] PNPT1.
SUPV3L1 is inhibited by (-) [inhibition] LRPPRC, SLIRP.